CEACAM5: innate immunity interactions
Curated in InnateDB. Organism: Homo sapiens.

HIF1A interacts with CEACAM5 (transcriptional regulation; CEACAM5 dna). chromatin immunoprecipitation assays, epithelial cell, breast adenocarcinoma cell line, PMID 17657737